Scheme showing the potential molecular events induced in cancer cells in the hypoxic tumour microenvironment
Hypoxia-inducing factors as master regulators of stemness properties and altered metabolism of cancer- and metastasis-initiating cells. Murielle Mimeault, et al. J Cell Mol Med. 2013 Jan;17(1):30-54. PMC3560853, Fig. 3

Scheme showing the potential molecular events induced in cancer cells in the hypoxic tumour microenvironment. The intracellular consequences of decreased oxygen level (hypoxia) in cancer cells including the switch of mitochondrial oxidative phosphorylation to anaerobic glycolysis and enhanced nuclear translocation of HIF-α subunit are illustrated. The enhanced stabilization and activation of HIF-1α and HIF-2α and their formation of nuclear heterodimers with HIF-β receptor in cancer cells under hypoxia that in turn may result in the transcriptional activation of numerous gene products involved in anaerobic glycolysis, pH regulation, self-renewal, survival and induction of angiogenic switch and metastases are indicated. The enhanced cellular accumulation and activation of HIF-α protein subunit which may be induced through the stimulation of different receptor tyrosine kinases (RTKs) in cancer cells under normoxic and hypoxic conditions are also illustrated. Particularly, the stimulation of RTKs may lead to the sustained activation of phosphatidylinositol 3′-kinase (PI3K)/Akt/molecular target of rapamycin (mTOR) pathway that in turn may induce the translational machinery and HIF protein synthesis and/or enhanced stabilization of HIF-α subunit. Moreover, the activation of RTKs may result in the stimulation of nuclear factor-kappaB (NF-κB) that in turn can induce the transcriptional up-regulation of HIFs. ABCG2/BCRP: breast cancer resistance protein; CAIX: carbonic anhydrase IX; COX-2: clyooxygenase-2; ECM: extracellular matrix; FOXO3A: forehead 3A; GLUT: glucose transporter; HIFs: hypoxia-inducible factors; IAP: inhibitor of apoptosis protein; IL-6: interleukin-6; MAPK: mitogen-activated protein kinase; MCT: monocarboxylate transporter; MIC-1: macrophage inhibitory cytokine-1; MMPs: matrix metalloproteinases; pHe: extracellular pH; pHi: intracellular pH; PGK1: phosphoglycerate kinase 1; PKM: pyruvate kinase M; VEGF: vascular endothelial growth factor.

Possible Homo sapiens genes, matched automatically to the figure's text: CXCR4, VHL, PGK1, MTOR, BCL2, PKM, MYC, IL6, NANOG, SOX2, ABCG2
